MNXR178195: R136-RXN.c

Reaction: beta-D-fructose 1-phosphate (MNXM1104787) + PC00061 (MNXM588810) = CPLX-127 (MNXM507112)
Not balanced or not checked.
Compounds:
- beta-D-fructose 1-phosphate (MNXM1104787; chebi:138881), C6H11O9P, charge -2, SMILES O=P([O-])([O-])OC[C@@]1(O)O[C@H](CO)[C@@H](O)[C@@H]1O
- PC00061 (MNXM588810; seedM:cpd29444)
- CPLX-127 (MNXM507112; seedM:cpd29104)

The same reaction in each source database:
- ModelSEED rxn28126 (R136-RXN.c): D-fructose-1-phosphate + PC00061 = CPLX-127
